exoenzyme S ADP-ribosyltransferase (exoS, PA3841)

Organism: Pseudomonas aeruginosa PAO1
Location: Extracellular
General function: pathogenesis
Specific function: GTPase activator activity